EC 3.4.19.13: glutathione gamma-glutamate hydrolase

Reaction catalysed:
- glutathione + H2O = L-cysteinylglycine + L-glutamate
- an S-substituted glutathione + H2O = an S-substituted L-cysteinylglycine + L-glutamate
Other names: gamma-glutamyltranspeptidase; glutathionase
Comments:
- This is a bifunctional protein that also has the activity of EC 2.3.2.2.
- The enzyme binds its substrate by forming an initial gamma-glutamyl-enzyme intermediate, releasing the L-cysteinylglycine part of the molecule.
- The enzyme then reacts with either a water molecule or a different acceptor substrate (usually an L-amino acid or a dipeptide) to form L-glutamate or a product containing a new gamma-glutamyl isopeptide bond, respectively.
- The enzyme acts on glutathione, glutathione-S-conjugates, and, at a lower level, on other substrates with an N-terminal L-gamma-glutamyl residue.
- It plays a crucial part in the glutathione-mediated xenobiotic detoxification pathway.
- The enzyme consists of two chains that are created by the proteolytic cleavage of a single precursor polypeptide.
Class: Hydrolases (EC 3.-.-.-) > Acting on peptide bonds (peptidases) (EC 3.4.-.-) > Omega peptidases (EC 3.4.19.-)
Rhea reactions: glutathione + H2O = L-cysteinylglycine + L-glutamate (RHEA:28807); an S-substituted glutathione + H2O = an S-substituted L-cysteinylglycine + L-glutamate (RHEA:59468)
Pathways recorded on its proteins:
- Sulfur metabolism; glutathione metabolism (30)
- Lipid metabolism; leukotriene D4 biosynthesis (7)
- Secondary metabolite biosynthesis (1)
- Mycotoxin biosynthesis (1)

Swiss-Prot proteins (34 in 19 organisms):
- Arabidopsis thaliana (Mouse-ear cress): GGT1 (Q8VYW6), GGT2 (Q680I5), GGT3 (Q9M0G0)
- Aspergillus flavus (strain ATCC 200026 / FGSC A1120 / IAM 13836 / NRRL 3357 / JCM 12722 / SRRC 167): ustH (B8NM71)
- Bacillus subtilis (strain 168): ggt (P54422), ywrD (O05218)
- Bacillus subtilis subsp. natto: ggt (P63186)
- Bos taurus (Bovine): GGT6 (A7YWM1), GGT7 (Q0V8L2)
- Escherichia coli (strain K12): ggt (P18956)
- Homo sapiens (Human): GGT1 (P19440), GGT3P (A6NGU5), GGT5 (P36269), GGT6 (Q6P531), GGT7 (Q9UJ14)
- Mus musculus (Mouse): Ggt1 (Q60928), Ggt5 (Q9Z2A9), Ggt6 (Q6PDE7), Ggt7 (Q99JP7)
- Penicillium shearii (Eupenicillium shearii): kpbP (P9WEC7)
- Pseudomonas aeruginosa (strain ATCC 15692 / DSM 22644 / CIP 104116 / JCM 14847 / LMG 12228 / 1C / PRS 101 / PAO1): ggt (Q9I406)
- Pseudomonas sp. (strain A14): ggt (P36267)
- Pseudomonas sp. (strain SE83): acyI (P15557)
- Pseudomonas sp. (strain V22): acyI (Q05053)
- Rattus norvegicus (Rat): Ggt1 (P07314), Ggt5 (Q9QWE9), Ggt6 (Q6IE08), Ggt7 (Q99MZ4)
- Saccharomyces cerevisiae (strain ATCC 204508 / S288c) (Baker's yeast): ECM38 (Q05902)
- Schizosaccharomyces pombe (strain 972 / ATCC 24843) (Fission yeast): ggt1 (Q9US04), ggt2 (O14194)
- Sus scrofa (Pig): GGT1 (P20735)
- Synechocystis sp. (strain ATCC 27184 / PCC 6803 / Kazusa): ggt (P74181)
- Trichophyton mentagrophytes (strain ATCC MYA-4681 / CBS 112371) (Arthroderma benhamiae): ARB_02921 (D4B387)
